ATP-binding cassette, subfamily A (ABC1), member 12
KEGG ortholog K05646
Symbol: ABCA12

## Pathways
  ABC transporters (map02010)
  Cornified envelope formation (map04382)

## Diseases
  Harlequin ichthyosis (H00733)
  Autosomal recessive congenital ichthyosis (H00734)

## Functional classification
  KEGG Orthology (KO) > Brite Hierarchies > Protein families: signaling and cellular processes > Transporters
  Transporters > ABC transporters, eukaryotic type > ABCA (ABC1) subfamily > ABCA1, 2, 3, 4, 7, 12, 13 subgroups

## Genes in model organisms
  Homo sapiens (human): ABCA12
  Mus musculus (house mouse): Abca12
  Rattus norvegicus (rat): Abca12
  Danio rerio (zebrafish): abca12

## Cross-references
  TC: 3.A.1.211

## References
  Annilo T et al. Identification and characterization of a novel ABCA subfamily member, ABCA12, located in the lamellar ichthyosis region on 2q34. Cytogenet Genome Res 98:169-76 (2002) doi:10.1159/000069811
  Akiyama M. The roles of ABCA12 in keratinocyte differentiation and lipid barrier formation in the epidermis. Dermatoendocrinol 3:107-12 (2011) doi:10.4161/derm.3.2.15136
